Organism: Rhodopirellula baltica (strain DSM 10527 / NCIMB 13988 / SH1)

Member: Apolipoprotein N-acyltransferase, gene lnt (RB5177), UniProt Q7UGJ8, EC 2.3.1.269
  N-terminal S-1,2-diacyl-sn-glyceryl-L-cysteinyl-[lipoprotein] + a glycerophospholipid = N-acyl-S-1,2-diacyl-sn-glyceryl-L-cysteinyl-[lipoprotein] + a 2-acyl-sn-glycero-3-phospholipid + H(+) [RHEA:48228]
  Location: Cell inner membrane; Multi-pass membrane protein
  Evidence for the pathway: by sequence model

Pathway: lipoprotein biosynthesis (N-acyl transfer) (protein modification) in Rhodopirellula baltica (strain DSM 10527 / NCIMB 13988 / SH1).
